Relations of Homo sapiens SAA3P in Comparative Toxicogenomics Database, through Pathway Commons

SAA3P is affected by aflatoxin B1 [PMID 27153756]; benzo[a]pyrene [PMID 27901495]; cobalt dichloride [PMID 20105288].